Organism: Mus musculus
Source: TRRUST v2
Content: regulatory links found by sentence-based text mining and checked by hand

Activated targets (1):
- Cdx2 (caudal type homeobox 2): PMID 11875002

Transcription factor: Foxa3 (forkhead box A3)
